Automatic matches of the figure's words to Homo sapiens gene names (unchecked): PCNA, ATM, GSK3B

Caption: A proposed signaling cascade for phosphorylated PCNA-promoted EMT. Phosphorylated PCNA causes abnormal DNA replication and replication stress because of its role in mediating error-prone DNA synthesis, which activates the ATM DNA damage response pathway, leading to G2/M cell cycle arrest. The activated ATM then triggers a cascade of signaling reactions that mediates the phosphorylation of Akt, GSK3β, and Snail in favor of EMT. Blue and red arrows represent down-regulation and up-regulation, respectively.
Paper: Phosphorylation of proliferating cell nuclear antigen promotes cancer progression by activating the ATM/Akt/GSK3β/Snail signaling pathway. Bo Peng, et al. J Biol Chem. 2019 Apr 26;294(17):7037-7045. PMC6497965, F6
Pathway figure: Proposed signaling cascade for phosphorylated PCNA-promoted EMT
